Polyethylene Terephthalates
Homo sapiens, Comparative Toxicogenomics Database, MeSH D011093

Polyethylene Terephthalates analog results in increased expression of mRNA:
- IL33, IL6 (PMID 39656800)

Interactions in context:
- [Polyethylene Terephthalates results in increased abundance of Microplastics] which results in decreased expression of AGPAT1 mRNA (PMID 39580014)
- [Polyethylene Terephthalates results in increased abundance of Microplastics] which results in decreased expression of ALDH6A1 mRNA (PMID 39580014)
- [Polyethylene Terephthalates results in increased abundance of Microplastics] which results in increased expression of ANGPTL4 mRNA (PMID 39580014)
- [Polyethylene Terephthalates results in increased abundance of Microplastics] which results in decreased expression of CNN1 mRNA (PMID 39580014)
- [Polyethylene Terephthalates results in increased abundance of Microplastics] which results in increased expression of CXCL2 mRNA (PMID 39580014)
- [Polyethylene Terephthalates results in increased abundance of Microplastics] which results in decreased expression of DGKH mRNA (PMID 39580014)
- [Polyethylene Terephthalates results in increased abundance of Microplastics] which results in decreased expression of DGKK mRNA (PMID 39580014)
- [Polyethylene Terephthalates results in increased abundance of Microplastics] which results in increased expression of DMBT1 mRNA (PMID 39580014)
- [Polyethylene Terephthalates results in increased abundance of Microplastics] which results in decreased expression of ELF3 mRNA (PMID 39580014)
- [Polyethylene Terephthalates results in increased abundance of Microplastics] which results in increased expression of ESM1 mRNA (PMID 39580014)
- [Polyethylene Terephthalates results in increased abundance of Microplastics] which results in decreased expression of GK mRNA (PMID 39580014)
- [Polyethylene Terephthalates results in increased abundance of Microplastics] which results in increased expression of GLYCTK mRNA (PMID 39580014)
- [Polyethylene Terephthalates results in increased abundance of Microplastics] which results in increased expression of GPAT4 mRNA (PMID 39580014)
- [Polyethylene Terephthalates results in increased abundance of Microplastics] which results in increased expression of IL24 mRNA (PMID 39580014)
- [Polyethylene Terephthalates results in increased abundance of Microplastics] which results in decreased expression of INPP5B mRNA (PMID 39580014)
- [Polyethylene Terephthalates results in increased abundance of Microplastics] which results in decreased expression of INPP5F mRNA (PMID 39580014)
- [Polyethylene Terephthalates results in increased abundance of Microplastics] which results in decreased expression of IPMK mRNA (PMID 39580014)
- [Polyethylene Terephthalates results in increased abundance of Microplastics] which results in increased expression of ITPKA mRNA (PMID 39580014)
- [Polyethylene Terephthalates results in increased abundance of Microplastics] which affects the expression of LPCAT3 mRNA (PMID 39580014)
- [Polyethylene Terephthalates results in increased abundance of Microplastics] which results in increased expression of MGLL mRNA (PMID 39580014)
- [Polyethylene Terephthalates results in increased abundance of Microplastics] which results in increased expression of MMP1 mRNA (PMID 39580014)
- [Polyethylene Terephthalates results in increased abundance of Microplastics] which results in increased expression of MOGAT3 mRNA (PMID 39580014)
- [Polyethylene Terephthalates results in increased abundance of Microplastics] which results in decreased expression of NRXN3 mRNA (PMID 39580014)
- [Polyethylene Terephthalates results in increased abundance of Microplastics] which results in decreased expression of PI4KA mRNA (PMID 39580014)
- [Polyethylene Terephthalates results in increased abundance of Microplastics] which results in decreased expression of PIK3C2A mRNA (PMID 39580014)
- [Polyethylene Terephthalates results in increased abundance of Microplastics] which results in decreased expression of PIP5KL1 mRNA (PMID 39580014)
- [Polyethylene Terephthalates results in increased abundance of Microplastics] which results in increased expression of PLCD3 mRNA (PMID 39580014)
- [Polyethylene Terephthalates results in increased abundance of Microplastics] which results in decreased expression of PLD4 mRNA (PMID 39580014)
- [Polyethylene Terephthalates results in increased abundance of Microplastics] which results in increased expression of PLPP4 mRNA (PMID 39580014)
- [Polyethylene Terephthalates results in increased abundance of Microplastics] which results in increased expression of PNPLA6 mRNA (PMID 39580014)
- [Polyethylene Terephthalates results in increased abundance of Microplastics] which results in increased expression of SERPINB2 mRNA (PMID 39580014)

Effects on cell and tissue processes:
- [Polyethylene Terephthalates results in increased abundance of Microplastics] which results in decreased cellular metabolic process, in Bronchi, Epithelial Cells, Cell Line, Transformed (PMID 39580014)
